Class: voltage-gated ion channel

Ligands:
Endogenous: ATP (activator, non-selective; human; endogenous; mM range)
Endogenous: Ca2+ (activator, non-selective; human; endogenous)
Endogenous: Ca2+ (activator, non-selective; human; endogenous; μM range)
Endogenous: Ca2+ (antagonist, non-selective; human)
Endogenous: Mg2+ (antagonist, non-selective; human; mM range)
Approved drug: caffeine (activator, non-selective; human; pharmacological; mM range)
Approved drug: suramin (activator, non-selective; human; pharmacological; μM range)
Approved drug: procaine (channel blocker, non-selective; human)
Approved drug: carvedilol (inhibitor, inhibition; pIC50 4.8; human; PMID 24124794)
ryanodine (activator, non-selective; human; pharmacological; nM - μM range)
ruthenium red (channel blocker, non-selective; human)
ryanodine (channel blocker, non-selective; human)
VK-II-86 (inhibitor, inhibition; pIC50 4.8; human; PMID 24124794)
ryanozole (inhibitor, inhibition; pEC50 7.9; mouse; PMID 37922828)

Target: RyR2
Family: Ryanodine receptors (RyR)
Genes: human RYR2; mouse Ryr2; rat Ryr2